Reaction class: O6a-O7a:*-O1a:C6a-C7a
KEGG reaction class RC02768 (atom-type changes at the reaction centre, the different atoms and the matched atoms)

## Substrate-product pairs
* (Z)-3-Ureidoacrylate peracid / Ureidoacrylate
* (Z)-3-Peroxyaminoacrylate / Aminoacrylate

## Reactions
* (Z)-3-Ureidoacrylate peracid + NADH + H+ <=> Ureidoacrylate + NAD+ + H2O (R09981)
* (Z)-3-Peroxyaminoacrylate <=> Aminoacrylate (R09982)

## Pathways
* Pyrimidine metabolism (rn00240)
* Metabolic pathways (rn01100)

## Orthologs
* aminoacrylate peracid reductase (K09021)
